Molybdopterin biosynthesis in Escherichia coli (strain ATCC 8739 / DSM 1576 / NBRC 3972 / NCIMB 8545 / WDCM 00012 / Crooks)

Class: Cofactor biosynthesis

Member: Cyclic pyranopterin monophosphate synthase, gene moaC (EcolC_2860), UniProt B1IXI5, EC 4.6.1.17
  (8S)-3',8-cyclo-7,8-dihydroguanosine 5'-triphosphate = cyclic pyranopterin phosphate + diphosphate [RHEA:49580]
  Function: Catalyzes the conversion of (8S)-3',8-cyclo-7,8-dihydroguanosine 5'-triphosphate to cyclic pyranopterin monophosphate (cPMP).
  Evidence for the pathway: by sequence model
